Organism: Trichormus variabilis (strain ATCC 29413 / PCC 7937) (Anabaena variabilis)

Sub-pathway: O-acetyl-L-homoserine from L-homoserine
Step 1 of 1: Homoserine O-acetyltransferase, gene metXA (Ava_4076), UniProt Q3M5Q6, EC 2.3.1.31
  L-homoserine + acetyl-CoA = O-acetyl-L-homoserine + CoA [RHEA:13701] PMID:28581482
  Location: Cytoplasm
  Function: Transfers an acetyl group from acetyl-CoA to L-homoserine, forming acetyl-L-homoserine.
  Evidence for the pathway: by sequence model

Pathway: L-methionine biosynthesis via de novo pathway (amino-acid biosynthesis) in Trichormus variabilis (strain ATCC 29413 / PCC 7937) (Anabaena variabilis).
